LSM2 (LSM2 homolog, U6 small nuclear RNA associated (S. cerevisiae))
Signalling relations curated in SPIKE. Organism: Homo sapiens.

- Member of: U6 snRNP (complex); U5 snRNP (complex)
- Upstream: ATM regulates (effect not stated) LSM2 by phosphorylation [Matsuoka 2007, PMID 17525332]
- Interacts with: LSM3 (IP) [PMID 14667819, 16189514]; LSM4 (IP) [PMID 16189514]; ZNF408 (IP) [PMID 14667819, 16189514]; EXOSC10 (Y2H) [PMID 15231747, 17145710]; LSM5 (IP) [PMID 16189514]; DNAJA1 (IP) [PMID 14667819, 16189514]; ZBTB16 (IP) [PMID 16169070]; LSM7 (Y2H) [PMID 14667819, 17145710]; LSM8 (Y2H) [PMID 14667819, 17145710]; LSM6 (IP) [PMID 16189514]; RSRC1 (IP) [PMID 16169070]; GBP7 (Y2H) [PMID 16169070]; LSM1 (IP) [PMID 15231747, 16189514]; NME2 (Y2H) [PMID 17145710, 17353931]; ERG28 (IP) [PMID 16169070]; SMN1 (IP) [PMID 16189514]; SNRPE (IP) [PMID 14667819, 16189514]; SNRPD2 (IP) [PMID 14667819, 16189514]; SNRPD1 (Y2H) [PMID 14667819]; GBP2 (IP) [PMID 16169070]; CRMP1 (IP) [PMID 16169070]